5-Dehydro-4-deoxy-D-glucuronate (cpd02508) in ModelSEED biochemistry

formula C6H7O6, charge -1, mass 175.0; SMILES O=C([O-])C1=C[C@H](O)[C@@H](O)C(O)O1; InChIKey IAKKJSVSFCTLRY-BAKTXGBYSA-M

Synonyms: (2S,3R,4S)-2,3,4-trihydroxy-3,4-dihydro-2H-pyran-6-carboxylic acid; (3R,4S)-2,3,4-trihydroxy-3,4-dihydro-2H-pyran-6-carboxylic acid; 4-Deoxy-L-threo-5-hexosulose uronate; 4-deoxy-L-threo-5-hexosulose-uronate; 4-deoxy-L-threo-hex-4-enopyranuronate; 4-deoxy-L-threo-5-hexosulose-uronic acid; 4-deoxy-beta-L-threo-hex-4-enopyranuronose

KEGG C04053; MetaCyc CPD-13122; BiGG 5dh4dglcn

Formed in:
- 4-(4-Deoxy-beta-D-gluc-4-enuronosyl)-D-galacturonate => 2 5-Dehydro-4-deoxy-D-glucuronate (rxn00047, EC 4.2.2.6)
- 4-(4-Deoxy-alpha-D-gluc-4-enuronosyl)-D-galacturonate => 2 5-Dehydro-4-deoxy-D-glucuronate (rxn03042, EC 4.2.2.6)
- 2,5-Diketo-3-deoxy-D-gluconate => 5-Dehydro-4-deoxy-D-glucuronate (rxn03043, EC 5.3.1.17)
- H2O => D-Galacturonate + 5-Dehydro-4-deoxy-D-glucuronate (rxn07088, EC 4.2.2.6)
- H2O + beta-D-4-Deoxy-delta4-GlcA-(1->4)-beta-D-Glc-(1->4)-alpha-L-Rha-(1->3)-beta-D-Glc <=> 5-Dehydro-4-deoxy-D-glucuronate + beta-D-Glc-(1->4)-alpha-L-Rha-(1->3)-beta-D-Glc (rxn16672, EC 3.2.1.179)
- 5-keto-4-deoxyuronate => 5-Dehydro-4-deoxy-D-glucuronate (rxn23226)
- H2O + Oligosaccharide-With-4-deoxy-D-gluc <=> 5-Dehydro-4-deoxy-D-glucuronate (rxn23333)
- (4dGlc)1(GalA)1 <=> 2 5-Dehydro-4-deoxy-D-glucuronate (rxn39675)
- H2O + 2-O-(4-deoxy-beta-L-threo-hex-4-enopyranuronosyl)-alpha-L-rhamnopyranose <=> L-Rhamnose + 5-Dehydro-4-deoxy-D-glucuronate (rxn41073, EC 3.2.1.172)
- H2O + 4-(4-deoxy-alpha-L-threo-hex-4-enopyranosyluronic acid)-2-acetamido-2-deoxy-D-galactose => 5-Dehydro-4-deoxy-D-glucuronate + N-acetyl-D-galactosamine (rxn41826)
- an unsaturated pectate trisaccharide => 5-Dehydro-4-deoxy-D-glucuronate + 4-(4-Deoxy-alpha-D-gluc-4-enuronosyl)-D-galacturonate (rxn41908, EC 4.2.2.9)
- H2O + 4-Deoxy-beta-D-gluc-4-enuronosyl-(1,3)-N-acetyl-D-galactosamine 6-sulfate <=> 5-Dehydro-4-deoxy-D-glucuronate + N-Acetyl-D-galactosamine 6-sulfate (rxn42010, EC 3.2.1.180)
- H2O + 3-(4-Deoxy-beta-D-gluc-4-enuronosyl)-N-acetyl-D-glucosamine => N-Acetyl-D-glucosamine + 5-Dehydro-4-deoxy-D-glucuronate (rxn42591, EC 3.2.1.179)
- H2O + 4-deoxy-beta-L-erythro-hex-4-enopyranuronosyl-(1,4)-D-N-sulfoglucosamine 6-O-sulfate <=> 5-Dehydro-4-deoxy-D-glucuronate + N6-O-disulfo-D-glucosamine (rxn44869, EC 3.2.1.56)
- H2O + 4-deoxy-beta-D-delta4-GlcAp-(1->3)-D-GlcNAc6S <=> 5-Dehydro-4-deoxy-D-glucuronate + N-Acetyl-D-glucosamine 6-sulfate (rxn45481)
- Digalacturonate => D-Galacturonate + 5-Dehydro-4-deoxy-D-glucuronate (rxn46654)
- H2O + 4-deoxy-beta-D-delta4-GlcAp-(1->4)-D-GalNAc6S <=> 5-Dehydro-4-deoxy-D-glucuronate + N-Acetyl-D-galactosamine 6-sulfate (rxn46695)
- H2O + 4-deoxy-L-threo-hex-4-enopyranosiduronate-alpha-L-rhamnopyranose 3-sulfate <=> 5-Dehydro-4-deoxy-D-glucuronate + Rha3S (rxn48317)
- H2O + 4-Deoxy-beta-D-gluc-4-enuronosyl-(1,3)-N-acetyl-D-galactosamine => 5-Dehydro-4-deoxy-D-glucuronate + N-acetyl-D-galactosamine (rxn48322)
- H2O + 4-deoxy-beta-L-erythro-hex-4-enopyranuronosyl-(1,4)-D-N-sulfoglucosamine <=> 5-Dehydro-4-deoxy-D-glucuronate + N-sulfo-D-glucosamine (rxn48337)
- Pectin <=> Methanol + D-Galacturonate + 5-Dehydro-4-deoxy-D-glucuronate (rxn48563)